Text mining of the figure suggests these Homo sapiens genes: PRDX1, PAG1, PIK3CA, PIK3CB, PIK3CD, PIK3CG, PIK3R3, PIK3R4, PIK3R5, PIK3R6, PIK3R1, PIK3R2, AKT1, AKT2, AKT3, EPHB2, MAPK1, MAPK3, EIF4EBP1, TJP1

Caption: Schematic representation of the mechanism via which PAG regulates the intestinal barrier. In leaky gut sufferers administered PAG, the MAPK/ERK signaling pathway is activated in the intestinal epithelial cells, leading to Thr70-specific phosphorylation of the translation repressor 4E-BP1, resulting in a translational increase in the tight junction related protein ZO-1, to finally reinforcing the intestinal tight junction.
Paper: The Role of Processed Aloe vera Gel in Intestinal Tight Junction: An In Vivo and In Vitro Study. Thu Han Le Phan, et al. Int J Mol Sci. 2021 Jun;22(12):6515. PMC8235210, F5
Pathway figure: Processed Aloe vera Gel in Intestinal Tight Junction: An In Vivo and In Vitro Study
